MNXR177820: C85-cis-mycolate O-mycolyltransferase

Reaction: 6-O-cis-methoxy-mycolyl-beta-D-mannopyranosyl-1-phosphoheptaprenol (MNXM10382) + a holo acp domain within a [polyketide synthase] (MNXM3339) = a C85-cis-methoxy-mycolate-[pks13] (MNXM10859) + D-mannopyranosyl-1-phosphoheptaprenol (MNXM3574)
Not balanced or not checked.
Compounds:
- 6-O-cis-methoxy-mycolyl-beta-D-mannopyranosyl-1-phosphoheptaprenol (MNXM10382; metacycM:CPD1G-105), C126H234O12P, charge -1, SMILES CCCCCCCCCCCCCCCCCCCCCCCCC(C(=O)OC[C@H]1O[C@H](OP(=O)([O-])OC/C=C(\C)CC/C=C(\C)CC/C=C(\C)CC/C=C(\C)CC/C=C(\C)CC/C=C(\C)CCC=C(C)C)[C@@H](O)[C@@H](O)[C@@H]1O)[C@H](O)CCCCCCCCCCCCCCCCCC1CC1CCCCCCCCCCCCCCCCC(OC)C(C)CCCCCCCCCCCCCCCCCC
- a holo acp domain within a [polyketide synthase] (MNXM3339; metacycM:Polyketide-ACP-Proteins), C14H25N3O8PS*2, charge -1, SMILES [*]N[C@@H](COP(=O)([O-])OCC(C)(C)[C@@H](O)C(=O)NCCC(=O)NCCS)C([*])=O
- a C85-cis-methoxy-mycolate-[pks13] (MNXM10859; metacycM:C85-cis-methoxy-mycolate-pks13), C85H167O3*, charge 0, SMILES [*]C(=O)C(CCCCCCCCCCCCCCCCCCCCCCCCCC)[C@H](O)CCCCCCCCCCCCCCCC1CC1CCCCCCCCCCCCCCCCC(OC)C(C)CCCCCCCCCCCCCCCCCC
- D-mannopyranosyl-1-phosphoheptaprenol (MNXM3574; metacycM:CPD1G-69), C41H68O9P, charge -1, SMILES CC(C)=CCC/C(C)=C/CC/C(C)=C/CC/C(C)=C/CC/C(C)=C/CC/C(C)=C/CC/C(C)=C/COP(=O)([O-])O[C@H]1O[C@H](CO)[C@@H](O)[C@H](O)[C@@H]1O

The same reaction in each source database:
- ModelSEED rxn26609 (C85-cis-mycolate O-mycolyltransferase; RXN1G-289.c): C85-cis-methoxy-mycolate-pks13 + D-mannopyranosyl-1-phosphoheptaprenol = 6-O-cis-methoxy-mycolyl-beta-D-mannopyranosyl-1-phosphoheptaprenol + Polyketide-ACP-Proteins
